Lrmp: innate immunity interactions
Curated in InnateDB. Organism: Mus musculus.

- Stat4 interacts with Lrmp (transcriptional regulation; Lrmp dna). chromatin immunoprecipitation array, CD4-positive helper T cell, PMID 19710469